A KEGG reference pathway (all organisms)

[Interactions and regulation (gene names of Homo sapiens (human))]
  Key: -> activation, -| inhibition, => induced expression, =| repressed expression, --- binding, -+- dissociation, ..> indirect effect, -/- lost interaction, ... state change.
  L-Glutamate is linked to GRM1/GRM5, GRM2 group (GRM2, GRM3, GRM4, GRM6, GRM7, GRM8), GRIN3A group (GRIN3A, GRIN3B, GRIN1, GRIN2A, GRIN2B, GRIN2C, GRIN2D), GRIA1 group (GRIA1, GRIA2, GRIA3, GRIA4), GRIK1 group (GRIK1, GRIK2, GRIK3, GRIK4, GRIK5) and SLC1A1 group (SLC1A1, SLC1A2, SLC1A3, SLC1A6, SLC1A7) (relation type not given)
  GRM1/GRM5 -> GNAQ; GNAS
  GNAQ -> PLCB1 group (PLCB1, PLCB2, PLCB3, PLCB4)
  PLCB1 group is linked to PRKCA/PRKCB/PRKCG via Diacylglycerol
  GNAS -> ADCY1 group (ADCY1, ADCY2, ADCY3, ADCY5, ADCY6, ADCY7, ADCY8, ADCY9, ADCY4)
  ADCY1 group is linked to PRKACA/PRKACB/PRKACG via 3',5'-Cyclic AMP
  GRM2 group -> GNB5 group (GNB5, GNAI1, GNAI2, GNAI3, GNAO1, GNB1, GNB2, GNB3, GNG3, GNG4, GNG5, GNG7, GNG10, GNG11, GNGT1, GNGT2, GNG13, GNG2, GNG12, GNB4, GNG8)
  GNB5 group -| ADCY2 group (ADCY1, ADCY2, ADCY3, ADCY5, ADCY6, ADCY7, ADCY8, ADCY9, ADCY4, GABRR3, GABRR1, GABRR2)
  Calcium cation/Sodium cation is linked to GRIN3A group (relation type not given)
  Sodium cation is linked to GRIA1 group (relation type not given)
  L-Adrenaline/L-Noradrenaline is linked to ADRA1D/ADRA1B/ADRA1A, ADRB1/ADRB2, ADRA2A/ADRA2B/ADRA2C and SLC6A2 (relation type not given)
  ADRA1D/ADRA1B/ADRA1A -> GNA11/GNAQ
  GNA11/GNAQ -> PLCB1 group
  ADRA2A/ADRA2B/ADRA2C -> GNB5 group
  GNB5 group -| ADCY1 group
  ADRB1/ADRB2 -> GNAS
  L-Adrenaline/L-Noradrenaline is linked to SLC18A1/SLC18A2 (relation type not given)
  Sodium cation/Calcium cation is linked to GRIK1 group (relation type not given)
  L-Glutamate is linked to SLC17A8/SLC17A7/SLC17A6 (relation type not given)
  Histamine is linked to HRH1, HRH2 and HRH3 (relation type not given)
  HRH3 -> GNB5 group
  HRH2 -> GNAS
  HRH1 -> GNA11/GNAQ
  Histamine is linked to SLC18A1/SLC18A2 (relation type not given)
  4-Aminobutanoate is linked to GABBR1/GABBR2, GABRR3 group (GABRR3, GABRA1, GABRA2, GABRA3, GABRA4, GABRA5, GABRA6, GABRB1, GABRB2, GABRB3, GABRD, GABRE, GABRG1, GABRG2, GABRG3, GABRP, GABRR1, GABRR2, GABRQ) and SLC6A1 group (SLC6A1, SLC6A11, SLC6A12, SLC6A13) (relation type not given)
  GABBR1/GABBR2 -> GNB5 group
  Glycine is linked to GLRA1/GLRB/GLRA3 and SLC6A9/SLC6A5 (relation type not given)
  Cl- is linked to GLRA1/GLRB/GLRA3 (relation type not given)
  4-Aminobutanoate is linked to SLC32A1 (relation type not given)
  ATP/ADP/UTP is linked to P2RY1 group (P2RY1, P2RY2, P2RY4, P2RY6, P2RY11) (relation type not given)
  P2RY1 group -> GNA11/GNAQ
  ATP is linked to P2RY11 (relation type not given)
  P2RY11 -> GNAS
  Acetylcholine is linked to CHRM1/CHRM3/CHRM5, CHRM2/CHRM4 and CHRNA3 group (CHRNA3, CHRNA4, CHRNA7, CHRNB2, CHRNB4, CHRNA6, CHRFAM7A) (relation type not given)
  CHRM2/CHRM4 -> GNB5 group
  CHRM1/CHRM3/CHRM5 -> GNA11/GNAQ
  Glycine is linked to SLC32A1 (relation type not given)
  ADP/UDP-glucose is linked to P2RY13/P2RY12/P2RY14 (relation type not given)
  P2RY13/P2RY12/P2RY14 -> GNB5 group
  ATP is linked to P2RX2 group (P2RX2, P2RX1, P2RX3, P2RX4, P2RX5, P2RX6) (relation type not given)
  ATP is linked to ADORA1/ADORA3 (relation type not given)
  ADORA1/ADORA3 -> GNAS
  Adenosine is linked to ADORA2A/ADORA2B (relation type not given)
  ADORA2A/ADORA2B -> GNB5 group
  Sodium cation/Calcium cation is linked to P2RX2 group (relation type not given)
  ACHE is linked to CHAT via Choline
  CHAT is linked to SLC18A3 via Acetylcholine
  Sodium cation/Calcium cation is linked to CHRNA3 group (relation type not given)
  POMC -> MC3R/MC4R
  MC3R/MC4R -> GNAS
  ATP is linked to SLC17A9 (relation type not given)
  Dopamine is linked to DRD1, DRD5, DRD2/DRD3/DRD4 and SLC6A3 (relation type not given)
  DRD1 -> GNAQ
  DRD2/DRD3/DRD4 -> GNB5 group
  GNB5 group -| ADCY5
  DRD5 -> GNAL/GNAS
  GNAL/GNAS -> ADCY5
  ADCY5 is linked to PRKACA/PRKACB/PRKACG via 3',5'-Cyclic AMP
  Dopamine is linked to SLC18A1/SLC18A2 (relation type not given)
  AGRP -| MC3R/MC4R
  POMC -> OGFR group (OGFR, OPRD1, OPRK1, OPRL1, OPRM1, OGFRL1)
  OGFR group -> GNB5 group
  PDYN -> OGFR group
  PENK -> OGFR group
  PNOC -> OGFR group
  TAC4/TAC1 -> TACR1
  TACR1 -> GNA11/GNAQ
  Serotonin is linked to HTR2A/HTR2B/HTR2C, HTR4/HTR6/HTR7, HTR1A group (HTR1A, HTR1B, HTR1D, HTR1E, HTR1F, HTR5A), HTR3C group (HTR3C, HTR3D, HTR3E, HTR3A, HTR3B) and SLC6A4 (relation type not given)
  HTR1A group -> GNB5 group
  HTR4/HTR6/HTR7 -> GNAS
  HTR2A/HTR2B/HTR2C -> GNA11/GNAQ
  TAC1 -> TACR2
  TACR2 -> GNA11/GNAQ
  TAC3 -> TACR3
  TACR3 -> GNA11/GNAQ
  Sodium cation is linked to HTR3C group (relation type not given)
  Serotonin is linked to SLC18A1/SLC18A2 (relation type not given)

[Orthologs on the map]
  choline O-acetyltransferase (CHAT, K00623) [EC 2.3.1.6]: human CHAT
  acetylcholinesterase (ACHE, K01049) [EC 3.1.1.7]: human ACHE
  classical protein kinase C alpha type (PRKCA, K02677) [EC 2.7.11.13]: human PRKCA, PRKCB, PRKCG; budding yeast PKC1
  muscarinic acetylcholine receptor M1 (CHRM1, K04129): human CHRM1
  muscarinic acetylcholine receptor M2 (CHRM2, K04130): human CHRM2
  muscarinic acetylcholine receptor M3 (CHRM3, K04131): human CHRM3
  muscarinic acetylcholine receptor M4 (CHRM4, K04132): human CHRM4
  muscarinic acetylcholine receptor M5 (CHRM5, K04133): human CHRM5
  adrenergic receptor alpha-1A (ADRA1A, K04135): human ADRA1A
  adrenergic receptor alpha-1B (ADRA1B, K04136): human ADRA1B
  adrenergic receptor alpha-1D (ADRA1D, K04137): human ADRA1D
  adrenergic receptor alpha-2A (ADRA2A, K04138): human ADRA2A
  adrenergic receptor alpha-2B (ADRA2B, K04139): human ADRA2B
  adrenergic receptor alpha-2C (ADRA2C, K04140): human ADRA2C
  adrenergic receptor beta-1 (ADRB1, K04141): human ADRB1
  adrenergic receptor beta-2 (ADRB2, K04142): human ADRB2
  dopamine receptor D1 (DRD1, K04144): human DRD1
  dopamine receptor D2 (DRD2, K04145): human DRD2
  dopamine receptor D3 (DRD3, K04146): human DRD3
  dopamine receptor D4 (DRD4, K04147): human DRD4
  histamine receptor H1 (HRH1, K04149): human HRH1
  histamine receptor H2 (HRH2, K04150): human HRH2
  histamine receptor H3 (HRH3, K04151): human HRH3
  5-hydroxytryptamine receptor 1 (HTR1, K04153): human HTR1A, HTR1B, HTR1D, HTR1E, HTR1F
  5-hydroxytryptamine receptor 2 (HTR2, K04157): human HTR2A, HTR2B, HTR2C
  5-hydroxytryptamine receptor 4 (HTR4, K04160): human HTR4
  5-hydroxytryptamine receptor 5 (HTR5, K04161): human HTR5A
  5-hydroxytryptamine receptor 6 (HTR6, K04162): human HTR6
  5-hydroxytryptamine receptor 7 (HTR7, K04163): human HTR7
  melanocortin 3 receptor (MC3R, K04201): human MC3R
  melanocortin 4 receptor (MC4R, K04202): human MC4R
  delta-type opioid receptor (OPRD1, K04213): human OPRD1
  kappa-type opioid receptor (OPRK1, K04214): human OPRK1
  mu-type opioid receptor (OPRM1, K04215): human OPRM1
  nociceptin receptor (OPRL1, K04216): human OPRL1
  tachykinin receptor 1 (TACR1, K04222): human TACR1
  tachykinin receptor 2 (TACR2, K04223): human TACR2
  tachykinin receptor 3 (TACR3, K04224): human TACR3
  adenosine receptor A1 (ADORA1, K04265): human ADORA1
  adenosine receptor A2a (ADORA2A, ADOR, K04266): human ADORA2A
  adenosine receptor A2b (ADORA2B, K04267): human ADORA2B
  adenosine receptor A3 (ADORA3, K04268): human ADORA3
  P2Y purinoceptor 2 (P2RY2, K04269): human P2RY2
  P2Y purinoceptor 1 (P2RY1, K04270): human P2RY1
  P2Y purinoceptor 4 (P2RY4, K04271): human P2RY4
  P2Y purinoceptor 6 (P2RY6, K04272): human P2RY6
  P2Y purinoceptor 12 (P2RY12, K04298): human P2RY12
  P2Y purinoceptor 14 (P2RY14, K04299): human P2RY14
  protein kinase A (PKA, K04345) [EC 2.7.11.11]: human PRKACA, PRKACB, PRKACG, PRKX; budding yeast TPK1, TPK3, TPK2
  guanine nucleotide-binding protein G(I)/G(S)/G(O) subunit gamma-12 (GNG12, K04347): human GNG12, 648044
  guanine nucleotide-binding protein G(o) subunit alpha (GNAO, G-ALPHA-O, K04534): human GNAO1
  guanine nucleotide-binding protein G(I)/G(S)/G(T) subunit beta-1 (GNB1, K04536): human GNB1; budding yeast STE4
  guanine nucleotide-binding protein G(I)/G(S)/G(T) subunit beta-2 (GNB2, K04537): human GNB2
  guanine nucleotide-binding protein subunit beta-4 (GNB4, K04538): human GNB4
  guanine nucleotide-binding protein subunit beta-5 (GNB5, K04539): human GNB5
  guanine nucleotide-binding protein G(I)/G(S)/G(O) subunit gamma-3 (GNG3, K04540): human GNG3
  guanine nucleotide-binding protein G(I)/G(S)/G(O) subunit gamma-4 (GNG4, K04541): human GNG4
  guanine nucleotide-binding protein G(I)/G(S)/G(O) subunit gamma-5 (GNG5, K04542): human GNG5
  guanine nucleotide-binding protein G(I)/G(S)/G(O) subunit gamma-7 (GNG7, K04543): human GNG7
  guanine nucleotide-binding protein G(I)/G(S)/G(O) subunit gamma-8 (GNG8, K04544): human GNG8
  guanine nucleotide-binding protein G(I)/G(S)/G(O) subunit gamma-10 (GNG10, K04545): human GNG10
  guanine nucleotide-binding protein G(I)/G(S)/G(O) subunit gamma-11 (GNG11, K04546): human GNG11
  guanine nucleotide-binding protein G(I)/G(S)/G(O) subunit gamma-13 (GNG13, K04547): human GNG13
  guanine nucleotide-binding protein G(T) subunit gamma-T1 (GNGT1, K04548): human GNGT1
  guanine nucleotide-binding protein G(I)/G(S)/G(O) subunit gamma-T2 (GNGT2, K04549): human GNGT2
  metabotropic glutamate receptor 1 (GRM1, K04603): human GRM1
  metabotropic glutamate receptor 5 (GRM5, K04604): human GRM5
  metabotropic glutamate receptor 2 (GRM2, K04605): human GRM2, GRM3
  metabotropic glutamate receptor 3 (GRM3, K04606): human GRM3
  metabotropic glutamate receptor 4 (GRM4, K04607): human GRM4
  metabotropic glutamate receptor 6 (GRM6, K04608): human GRM6, GRM7, GRM8
  metabotropic glutamate receptor 7 (GRM7, K04609): human GRM7
  metabotropic glutamate receptor 8 (GRM8, K04610): human GRM8
  gamma-aminobutyric acid type B receptor (GABBR, K04615): human GABBR1, GABBR2
  guanine nucleotide-binding protein G(i) subunit alpha (GNAI, K04630): human GNAI1, GNAI2, GNAI3; budding yeast GPA2
  guanine nucleotide-binding protein G(s) subunit alpha (GNAS, K04632): human GNAS
  guanine nucleotide-binding protein G(olf) subunit alpha (GNAL, K04633): human GNAL
  guanine nucleotide-binding protein G(q) subunit alpha (GNAQ, K04634): human GNAQ
  guanine nucleotide-binding protein subunit alpha-11 (GNA11, K04635): human GNA11
  nicotinic acetylcholine receptor alpha-3 (CHRNA3, K04805): human CHRNA3
  nicotinic acetylcholine receptor alpha-4 (CHRNA4, K04806): human CHRNA4
  nicotinic acetylcholine receptor alpha-6 (CHRNA6, K04808): human CHRNA6
  nicotinic acetylcholine receptor alpha-7 (CHRNA7, K04809): human CHRNA7, CHRFAM7A
  nicotinic acetylcholine receptor beta-2 (CHRNB2, K04813): human CHRNB2
  nicotinic acetylcholine receptor beta-4 (CHRNB4, K04815): human CHRNB4
  5-hydroxytryptamine receptor 3 (HTR3, K04819): human HTR3C, HTR3D, HTR3E, HTR3A, HTR3B
  solute carrier family 6 (neurotransmitter transporter, GABA) member 1 (SLC6A1, GAT1, K05034): human SLC6A1
  solute carrier family 6 (neurotransmitter transporter, noradrenalin) member 2 (SLC6A2, NET, K05035): human SLC6A2
  solute carrier family 6 (neurotransmitter transporter, dopamine) member 3 (SLC6A3, DAT, K05036): human SLC6A3
  solute carrier family 6 (neurotransmitter transporter, serotonin) member 4 (SLC6A4, SERT, K05037): human SLC6A4
  solute carrier family 6 (neurotransmitter transporter, glycine) member 5/9 (SLC6A5_9, GLYT, K05038): human SLC6A9, SLC6A5
  solute carrier family 6 (neurotransmitter transporter, GABA) member 11 (SLC6A11, GAT3, K05044): human SLC6A11
  solute carrier family 6 (neurotransmitter transporter, betaine/GABA) member 12 (SLC6A12, BGT1, K05045): human SLC6A12
  solute carrier family 6 (neurotransmitter transporter, GABA) member 13 (SLC6A13, GAT2, K05046): human SLC6A13
  gamma-aminobutyric acid receptor subunit alpha (GABRA, K05175): human GABRA1, GABRA2, GABRA3, GABRA4, GABRA5, GABRA6
  gamma-aminobutyric acid receptor subunit beta (GABRB, K05181): human GABRB1, GABRB2, GABRB3
  gamma-aminobutyric acid receptor subunit delta (GABRD, K05184): human GABRD
  gamma-aminobutyric acid receptor subunit epsilon (GABRE, K05185): human GABRE
  gamma-aminobutyric acid receptor subunit gamma (GABRG, K05186): human GABRG1, GABRG2, GABRG3
  gamma-aminobutyric acid receptor subunit pi (GABRP, K05189): human GABRP
  gamma-aminobutyric acid receptor subunit rho (GABRR, K05190): human GABRR3, GABRR1, GABRR2
  gamma-aminobutyric acid receptor subunit theta (GABRQ, K05192): human GABRQ
  glycine receptor alpha-1 (GLRA1, K05193): human GLRA1
  glycine receptor alpha-3 (GLRA3, K05195): human GLRA3
  glycine receptor beta (GLRB, K05196): human GLRB
  glutamate receptor 1 (GRIA1, K05197): human GRIA1
  glutamate receptor 2 (GRIA2, K05198): human GRIA2
  glutamate receptor 3 (GRIA3, K05199): human GRIA3
  glutamate receptor 4 (GRIA4, K05200): human GRIA4
  glutamate receptor, ionotropic kainate 1 (GRIK1, K05201): human GRIK1
  glutamate receptor, ionotropic kainate 2 (GRIK2, K05202): human GRIK2
  glutamate receptor, ionotropic kainate 3 (GRIK3, K05203): human GRIK3
  glutamate receptor, ionotropic kainate 4 (GRIK4, K05204): human GRIK4
  glutamate receptor, ionotropic kainate 5 (GRIK5, K05205): human GRIK5
  glutamate receptor ionotropic, NMDA 1 (GRIN1, K05208): human GRIN1
  glutamate receptor ionotropic, NMDA 2A (GRIN2A, K05209): human GRIN2A
  glutamate receptor ionotropic, NMDA 2B (GRIN2B, K05210): human GRIN2B
  glutamate receptor ionotropic, NMDA 2C (GRIN2C, K05211): human GRIN2C
  glutamate receptor ionotropic, NMDA 2D (GRIN2D, K05212): human GRIN2D
  glutamate receptor ionotropic, NMDA 3A (GRIN3A, K05213): human GRIN3A
  glutamate receptor ionotropic, NMDA 3B (GRIN3B, K05214): human GRIN3B
  P2X purinoceptor 1 (P2RX1, K05215): human P2RX1
  P2X purinoceptor 2 (P2RX2, K05216): human P2RX2
  P2X purinoceptor 3 (P2RX3, K05217): human P2RX3
  P2X purinoceptor 4 (P2RX4, K05218): human P2RX4
  P2X purinoceptor 5 (P2RX5, K05219): human P2RX5
  P2X purinoceptor 6 (P2RX6, P2RXL1, K05221): human P2RX6
  proopiomelanocortin (POMC, K05228): human POMC
  agouti related protein (AGRP, K05231): human AGRP
  tachykinin 1 (TAC1, K05239): human TAC1
  tachykinin 3 (TAC3, K05240): human TAC3
  tachykinin 4 (TAC4, K05241): human TAC4
  solute carrier family 1 (neuronal/epithelial high affinity glutamate transporter), member 1 (SLC1A1, EAAT3, K05612): human SLC1A1
  solute carrier family 1 (glial high affinity glutamate transporter), member 2 (SLC1A2, EAAT2, K05613): human SLC1A2
  solute carrier family 1 (glial high affinity glutamate transporter), member 3 (SLC1A3, EAAT1, K05614): human SLC1A3
  solute carrier family 1 (high affinity glutamate/aspartate transporter), member 6 (SLC1A6, EAAT4, K05617): human SLC1A6
  solute carrier family 1 (glutamate transporter), member 7 (SLC1A7, EAAT5, K05618): human SLC1A7
  dopamine receptor D5 (DRD5, K05840): human DRD5
  phosphatidylinositol phospholipase C, beta (PLCB, K05858) [EC 3.1.4.11]: human PLCB1, PLCB2, PLCB3, PLCB4
  guanine nucleotide-binding protein G(I)/G(S)/G(T) subunit beta-3 (GNB3, K07825): human GNB3
  guanine nucleotide-binding protein G(I)/G(S)/G(O) subunit gamma-2 (GNG2, K07826): human GNG2
  adenylate cyclase 1 (ADCY1, K08041) [EC 4.6.1.1]: human ADCY1
  adenylate cyclase 2 (ADCY2, K08042) [EC 4.6.1.1]: human ADCY2
  adenylate cyclase 3 (ADCY3, K08043) [EC 4.6.1.1]: human ADCY3
  adenylate cyclase 4 (ADCY4, K08044) [EC 4.6.1.1]: human ADCY4
  adenylate cyclase 5 (ADCY5, K08045) [EC 4.6.1.1]: human ADCY5
  adenylate cyclase 6 (ADCY6, K08046) [EC 4.6.1.1]: human ADCY6
  adenylate cyclase 7 (ADCY7, K08047) [EC 4.6.1.1]: human ADCY7
  adenylate cyclase 8 (ADCY8, K08048) [EC 4.6.1.1]: human ADCY8
  adenylate cyclase 9 (ADCY9, K08049) [EC 4.6.1.1]: human ADCY9
  MFS transporter, DHA1 family, solute carrier family 18 (vesicular amine transporter), member A1/2 (SLC18A1_2, VMAT, K08155): human SLC18A1, SLC18A2
  P2Y purinoceptor 11 (P2RY11, K08387): human P2RY11
  P2Y purinoceptor 13 (P2RY13, K08388): human P2RY13
  MFS transporter, ACS family, solute carrier family 17 (sodium-dependent inorganic phosphate cotransporter), member 6/7/8 (SLC17A6_7_8, K12302): human SLC17A8, SLC17A7, SLC17A6
  MFS transporter, ACS family, solute carrier family 17 (sodium-dependent inorganic phosphate cotransporter), member 9 (SLC17A9, K12303): human SLC17A9
  solute carrier family 5 (high affinity choline transporter), member 7 (SLC5A7, CHT1, K14387): human SLC5A7
  MFS transporter, DHA1 family, solute carrier family 18 (vesicular acetylcholine transporter), member A3 (SLC18A3, VACHT, K14636): human SLC18A3
  solute carrier family 32 (vesicular inhibitory amino acid transporter) (SLC32A, VGAT, K15015): human SLC32A1; budding yeast AVT1
  proenkephalin B (prodynorphin) (PDYN, PENKB, K15840): human PDYN
  proenkephalin A (PENK, K18832): human PENK
  classical protein kinase C beta type (PRKCB, K19662) [EC 2.7.11.13]: human PRKCB
  classical protein kinase C gamma type (PRKCG, K19663) [EC 2.7.11.13]: human PRKCG
  prepronociceptin (PNOC, K25696): human PNOC
  opioid growth factor receptor (OGFR, OGFRL, K27951): human OGFR, OGFRL1

[Compounds]
  ATP (C00002)
  ADP (C00008)
  UDP (C00015)
  L-Glutamate (C00025)
  UDP-glucose (C00029)
  Glycine (C00037)
  UTP (C00075)
  Calcium cation (C00076)
  Choline (C00114)
  Diacylglycerol (C00165)
  Adenosine (C00212)
  4-Aminobutanoate (C00334)
  Histamine (C00388)
  L-Noradrenaline (C00547)
  3',5'-Cyclic AMP (C00575)
  Cl- (C00698)
  Serotonin (C00780)
  L-Adrenaline (C00788)
  Sodium cation (C01330)
  Acetylcholine (C01996)
  beta-Endorphin (C02210)
  alpha-Melanotropin (C02758)
  Dopamine (C03758)
  MET-enkephalin (C11684)
  Nocistatin (C15871)
  alpha-Neoendorphin (C16039)
  beta-Neoendorphin (C16040)
  Leu-enkephalin (C16041)
  Nociceptin (C16044)
  Substance P (C16094)
  Neuropeptide K (C16095)
  Neuropeptide gamma (C16096)
  Neurokinin A (C16097)
  Neurokinin B (C16098)
  Endokinin A/B (C16099)
  Endokinin C (C16100)
  Endokinin D (C16101)
  Agouti related protein (87-132) (C16103)
  beta-Melanotropin (C16136)
  gamma-Melanotropin (C16137)

The pathway described above: Neuroactive ligand signaling
KEGG reference pathway map04082
Class: Environmental Information Processing > Signaling molecules and interaction

Neuroactive ligand signaling is a process where receptors and ligands on the cell membrane initiate intracellular signaling pathways. It plays a crucial role in the development of various brain disorders.

[Related pathways]
  Neuroactive ligand-receptor interaction (map04080)
  Glutamatergic synapse (map04724)
  Cholinergic synapse (map04725)
  Serotonergic synapse (map04726)
  GABAergic synapse (map04727)
  Dopaminergic synapse (map04728)

[References]
  Nimgampalle M et al. Neurotransmitter systems in the etiology of major neurological disorders: Emerging insights and therapeutic implications. Ageing Res Rev 89:101994 (2023) doi:10.1016/j.arr.2023.101994
  Malik AR and Willnow TE. Excitatory Amino Acid Transporters in Physiology and Disorders of the Central Nervous System. Int J Mol Sci 20:ijms20225671 (2019) doi:10.3390/ijms20225671
  Higley MJ. Localized GABAergic inhibition of dendritic Ca(2+) signalling. Nat Rev Neurosci 15:567-72 (2014) doi:10.1038/nrn3803
  Brambilla P et al. GABAergic dysfunction in mood disorders. Mol Psychiatry 8:721-37, 715 (2003) doi:10.1038/sj.mp.4001362
  Shimizu-Okabe C et al. Developmental Formation of the GABAergic and Glycinergic Networks in the Mouse Spinal Cord. Int J Mol Sci 23:ijms23020834 (2022) doi:10.3390/ijms23020834
  Wang Y et al. Cholinergic Signaling, Neural Excitability, and Epilepsy. Molecules 26:molecules26082258 (2021) doi:10.3390/molecules26082258
  Channer B et al. Dopamine, Immunity, and Disease. Pharmacol Rev 75:62-158 (2023) doi:10.1124/pharmrev.122.000618
  Savica R and Benarroch EE. Dopamine receptor signaling in the forebrain: recent insights and clinical implications. Neurology 83:758-67 (2014) doi:10.1212/WNL.0000000000000719
  Pourhamzeh M et al. The Roles of Serotonin in Neuropsychiatric Disorders. Cell Mol Neurobiol 42:1671-1692 (2022) doi:10.1007/s10571-021-01064-9
  Chhatar S and Lal G. Role of adrenergic receptor signalling in neuroimmune communication. Curr Res Immunol 2:202-217 (2021) doi:10.1016/j.crimmu.2021.11.001
  Szukiewicz D. Histaminergic System Activity in the Central Nervous System: The Role in Neurodevelopmental and Neurodegenerative Disorders. Int J Mol Sci 25:ijms25189859 (2024) doi:10.3390/ijms25189859
  Huang Z et al. From purines to purinergic signalling: molecular functions and human diseases. Signal Transduct Target Ther 6:162 (2021) doi:10.1038/s41392-021-00553-z
  Fields RD and Burnstock G. Purinergic signalling in neuron-glia interactions. Nat Rev Neurosci 7:423-36 (2006) doi:10.1038/nrn1928
  Cawley NX et al. 60 YEARS OF POMC: Biosynthesis, trafficking, and secretion of pro-opiomelanocortin-derived peptides. J Mol Endocrinol 56:T77-97 (2016) doi:10.1530/JME-15-0323
  Butler AA et al. A Life without Hunger: The Ups (and Downs) to Modulating Melanocortin-3 Receptor Signaling. Front Neurosci 11:128 (2017) doi:10.3389/fnins.2017.00128
  Toll L et al. Nociceptin/Orphanin FQ Receptor Structure, Signaling, Ligands, Functions, and Interactions with Opioid Systems. Pharmacol Rev 68:419-57 (2016) doi:10.1124/pr.114.009209
  Campo A et al. Tachykinins, new players in the control of reproduction and food intake: A comparative review in mammals and teleosts. Front Endocrinol (Lausanne) 13:1056939 (2022) doi:10.3389/fendo.2022.1056939
  PubMed ids linked to this entry: 12888801, 16715052, 25037203, 25116141, 26880796, 26956246, 28360832, 35055019, 35492402, 36589829, 36757901, 37385351, 39337347, 31726793, 33651238, 33907179, 33924731
